An enzyme

Reaction:
  (2E,6E)-farnesyl diphosphate + H2O = avermitilol + diphosphate

Reactions in KEGG:
  trans,trans-Farnesyl diphosphate + H2O <=> Avermitilol + Diphosphate (R09896)

Substrates:
  (2E,6E)-farnesyl diphosphate; H2O

Products:
  avermitilol; diphosphate

Pathways:
  Sesquiterpenoid and triterpenoid biosynthesis (map00909)

This enzyme is avermitilol synthase.
EC 4.2.3.96
Class: Lyases > Carbon-oxygen lyases > Acting on phosphates
Systematic name: avermitilol hydrolase (cyclizing, avermitilol-forming)

Comment:
  Requires Mg2+. The recombinent enzyme gives avermitilol (85%) plus traces of germacrene A, germacrene B and viridiflorol. The (1S)-hydrogen of farnesyl diphosphate is retained.

Orthologs:
  avermitilol synthase (tpc1, K18110)

History:
  EC 4.2.3.96 created 2012

References:
  Chou WK et al. Genome mining in Streptomyces avermitilis: cloning and characterization of SAV_76, the synthase for a new sesquiterpene, avermitilol. J Am Chem Soc 132:8850-1 (2010) PMID:20536237
